Reaction: NADH (MNXM10) + H(+) (MNXM1) + 1-hydroxy-2-oxo-3-sulfopropane (MNXM9878) = (2R)-3-sulfopropanediol (MNXM3743) + NAD(+) (MNXM8)
Mass and charge balanced.
Compounds:
- NADH (MNXM10; chebi:57945), C21H27N7O14P2, charge -2, SMILES NC(=O)C1=CN([C@@H]2O[C@H](COP(=O)([O-])OP(=O)([O-])OC[C@H]3O[C@@H](N4C=NC5=C4N=CN=C5N)[C@H](O)[C@@H]3O)[C@@H](O)[C@H]2O)C=CC1
- H(+) (MNXM1; mnx:PROTON), H, charge 1, SMILES [H+]
- 1-hydroxy-2-oxo-3-sulfopropane (MNXM9878; metacycM:CPD-12694), C3H5O5S, charge -1, SMILES O=C(CO)CS(=O)(=O)[O-]
- (2R)-3-sulfopropanediol (MNXM3743; chebi:60997), C3H7O5S, charge -1, SMILES O=S(=O)([O-])C[C@H](O)CO
- NAD(+) (MNXM8; chebi:57540), C21H26N7O14P2, charge -1, SMILES NC(=O)C1=CC=C[N+]([C@@H]2O[C@H](COP(=O)([O-])OP(=O)([O-])OC[C@H]3O[C@@H](N4C=NC5=C4N=CN=C5N)[C@H](O)[C@@H]3O)[C@@H](O)[C@H]2O)=C1

The same reaction in each source database:
- MetaCyc: (2R)-3-sulfopropanediol + NAD+ <= 1-hydroxy-2-oxo-3-sulfopropane + NADH + H+
- ModelSEED: NADH + H+ + 2-oxo-3-hydroxy-propane-1-sulfonate = NAD + (R)-2,3-Dihydroxypropane-1-sulfonate

Names: (R)-sulfopropanediol 2-dehydrogenase; RXN-11729.c
EC numbers: 1.1.1
Source identifiers: MetaCyc RXN-11729, ModelSEED rxn22084
MetaNetX MNXR117125
